Organism: Homo sapiens
Source: DisGeNet, disease

Members (3):
- CASK, FLNA, MED12

Category: FG SYNDROME 4 (disorder)